Candidate Homo sapiens genes, from OCR of the figure and alias matching: EBF1, SET, BCL6, FOXO1, RET, PAX5, IRF4, XBP1, NOTCH1, SHH, HES1, GLI2, CCND1, ME3, PAX1, CCND2

Caption: Figure 5. Proposed genomic and epigenomic interactions in HNSCC: (A) Proposed partial pathway interplay of p53 and PAX5 in HNSCC. Downregulation of PAX5 leads to differentiation. When methylated, PAX5 an upstream target of p53, fails to activate the later which is also silenced due to mutations, and thus DNA repair, Apoptosis, and Growth Arrest pathways are inactive; (B) PAX1-NOTCH1 interplay through crosstalk of Hedgehog and Notch pathways in cell differentiation and proliferation signals. Notch1 induces p21 expression, either directly through the canonical pathway or indirectly through Hes1 and NFAT activation, leading in both cases to cell cycle arrest. Active Notch1 targets either the Hox family or Hes1. Hes1 is active and will block differentiation. The HOX family of transcription factors, downstream targets of Notch signaling, is frequently silenced, thus blocking the activation of PAX1 which is also downregulated in HNSCC and will not promote differentiation. PAX1 expression can also be induced by Shh through Gli2, which is active. Finally, proliferation is promoted through Gli2 interaction with CCND1 and CCND2.
Paper: Key tumor suppressor genes inactivated by “greater promoter” methylation and somatic mutations in head and neck cancer. Rafael Guerrero-Preston, et al. Epigenetics. 2014 Jul 1;9(7):1031-1046. PMC4143405
Pathway figure: Key tumor suppressor genes inactivated by “greater promoter” methylation and somatic mutations in head and neck cancer
